The intracellular mechanism of GnIH and its receptor (GPR147), glutamate and its receptor, dopamine that may control male socio-sexual behavior by regulating the activity of aromatase and neuroestrogen synthesis in the brain
Review: neuroestrogen regulation of socio-sexual behavior of males. Takayoshi Ubuka, et al. Front Neurosci. 2014;8:323. PMC4195287, F1

Model of the intracellular mechanism of GnIH and its receptor (GPR147), glutamate and its receptor, dopamine that may control male socio-sexual behavior by regulating the activity of aromatase and neuroestrogen synthesis in the brain. GPR147 is expressed on aromatase immunoreactive cells in the brain. GPR147 is coupled to Gαi protein that inhibits the activity of adenylate cyclase (AC) and decreases cAMP production and the activity of protein kinase A (PKA). Inhibition of AC/cAMP/PKA pathway may thus decrease phosphorylated aromatase and increase dephosphorylated aromatase. 17β-estradiol (E2) synthesized from androgen such as testosterone (T) by aromatase in the brain especially in the preoptic area (POA) regulates male aggression. It has been previously demonstrated that aromatase activity is rapidly down-regulated by phosphorylation, and this down-regulation is blocked by kinase inhibitors. The administration of GnIH activates aromatase by decreasing phosphorylated aromatase, and stimulates neuroestrogen synthesis in the brain. Aromatase activity and estrogen concentration in the brain especially in the POA are low in the morning when the birds are active, but aromatase activity and E2 concentration gradually increased until the evening when the birds became inactive. E2 release in the POA also increased in the evening. Finally, centrally administered E2 at higher doses in the morning inhibited aggressive behavior. These results suggest that GnIH inhibits aggressive behavior by directly activating aromatase and increasing neuroestrogen synthesis in the brain beyond its optimum concentration for the expression of aggressive behavior. Glutamate was shown to decrease the activity of aromatase by phosphorylation, and dopamine may act as an alternative substrate for aromatase to compete with testosterone and prevent its transformation into estrogens. Glutamate and dopamine may thus facilitate male socio-sexual behavior by decreasing the activity of aromatase and maintaining the optimum concentration of neuroestrogen for the expression of male socio-sexual behavior.
